MNXR207010: reaction in the MetaNetX namespace

Reaction: Tolcapone 3-Beta-D-Glucuronide (MNXM1560779) [side 1] = Tolcapone 3-Beta-D-Glucuronide (MNXM1560779) [side 2]
Mass and charge balanced. Transport between compartments.

The same reaction in each source database:
- VMH TOLCP_GLCt: Tolcapone 3-Beta-D-Glucuronide [extracellular] => Tolcapone 3-Beta-D-Glucuronide [cytosol]
- VMH TOLCP_GLCtex: Tolcapone 3-Beta-D-Glucuronide [extracellular] => Tolcapone 3-Beta-D-Glucuronide [periplasm]
